# Evolutionarily conserved signaling intermediate in Toll pathway (Evolutionarily conserved signaling intermediate in Toll pathway, mitochondrial, ECSIT, UniProt Q9BQ95)

Organism: Homo sapiens

## Function
Adapter protein of the Toll-like and IL-1 receptor signaling pathway that is involved in the activation of NF-kappa-B via MAP3K1. Promotes proteolytic activation of MAP3K1. Involved in the BMP signaling pathway. Required for normal embryonic development (By similarity).

## Regulation
TNF receptor-associated factor 6 activates (+) Evolutionarily conserved signaling intermediate in Toll pathway
Evolutionarily conserved signaling intermediate in Toll pathway activates (+) Mitogen-activated protein kinase kinase kinase 1